Category: Testes
Organism: Homo sapiens
Source: UniProt tissue, tissue

Members (62):
- ABI2, ADAM17, ADAM29, APOBEC3B, APOBEC3C, APOBEC3G, ASXL1, AVIL, BFAR, BTBD1, CCN5, CDC34, CORO7, CREM, DEDD2, DOCK1, EPSTI1, G2E3, GFI1B, HAS1, IL17RD, ITGA7, KISS1R, LCAT, LINC02914, LNPEP, LPAR1, LPAR2, LPAR3, LPIN2, MAPK13, MMP28, MRPL28, NFRKB, NMUR1, NOBOX, PDE1A, PIK3CD, PIWIL1, PRDM8, PRR7, PTCD1, PTCD3, RANBP9, RSPH1, RSPH4A, SEMA4D, SEPTIN9, SERPINA5, SLC22A1
- SLC30A10, SLC38A8, SLC5A10, SLCO1A2, SPATA9, SPMIP4, SUMO1P1, TBPL2, TIA1, TMEM121B, UBE2J1, USP13